microRNA: hsa-miR-6502-3p
Species: Homo sapiens
Database: miRTarBase
Content: experimentally tested microRNA to target interactions; genes are those of the organism named

Weak evidence from HITS-CLIP, PMID 19536157 (5):
TFDP2, DRAXIN, RANBP6, ERO1A, APP

Weak evidence from HITS-CLIP, PMID 23313552 (15):
RNF24, EDEM3, TVP23C, GOLGA5, LRTOMT, ALG14, IHO1, RNF115, ZSCAN22, DTWD2, MRM3, CGAS, ZNF70, ENPP1, ZSWIM7

Weak evidence from HITS-CLIP, PMID 23824327 (3):
EXOC5, CEP43, GRIN2B

Weak evidence from HITS-CLIP, PMID 24906430 (2):
- BICD2 (BICD cargo adaptor 2)
- WNT9A (Wnt family member 9A)

Weak evidence from HITS-CLIP, PMID 27418678 (1):
MPI

Weak evidence from PAR-CLIP, PMID 20371350 (1):
CHMP4B

Weak evidence from PAR-CLIP, PMID 21572407 (1):
- ZFHX3 (zinc finger homeobox 3)

Weak evidence from PAR-CLIP, PMID 22012620 (3):
ATP6V1C1, PAK2, TMEM135

Weak evidence from PAR-CLIP, PMID 22291592 (1):
IFNE

Weak evidence from PAR-CLIP, PMID 23446348 (4):
GTF3C6, SLC39A10, ANKRD23, PMAIP1

Weak evidence from PAR-CLIP, PMID 23592263 (7):
AFF2 BTBD3 HAAO MYL12A RIMOC1 SLC16A6 VMA22

Weak evidence from PAR-CLIP, PMID 26701625 (5):
NCAN MIDN PELP1 GATAD2A HMGA2

Weak evidence from PAR-CLIP, PMID 27292025 (22):
C21orf58, IMP4, MDM2, MELK, MICAL2, NANOG, PDE7A, PLEKHG2, PRIM1, PROSER3, RPS28, RRP15, S1PR2, SMIM17, TCF23, TNFRSF13C, TYRO3, WASHC2C, WHAMM, ZNF107, ZNF324B, ZNF878
